# H3-4 (H3.4 histone, cluster member)

Organism: Homo sapiens
Source: PhosphoSitePlus regulatory sites

Modified sites with a known effect (2):
- K79 dimethylation: REIAQDFkTDLRFQS | domain Histone | function: molecular association, regulation | protein binding: L3MBTL iso4 (induced) | PMID 23583077
- K79 monomethylation: REIAQDFkTDLRFQS | domain Histone | function: molecular association, regulation | protein binding: L3MBTL iso4 (induced) | PMID 23583077

Protein type: DNA-binding
UniProt: Q16695
